# ICOS
Organism: Homo sapiens
Source: CellChatDB complex, pathway

Members (4):
1. CD28, CTLA4, ICOS, ICOSLG